deoxyakanthomycin biosynthetic gene cluster (FunBGCs FBGC00548)

Organism: Sarocladium oryzae JCM 12450
Core enzymes: PKS-NRPS

Genes, in cluster order
- sdxC (Sarory__000115; Sarory_:cds.g115.t1; 4114 aa, -): polyketide synthase-nonribosomal peptide synthetase SdxC
- sdxD (Sarory__000116; Sarory_:cds.g116.t1; 413 aa, +): trans-acting enoylreductase SdxD
- sdxE (Sarory__000117; Sarory_:cds.g117.t1; 801 aa, +): transcriptional factor SdxE
- sdxI (Sarory__000119; Sarory_:cds.g119.t1; 460 aa, -): methyltransferase SdxI
- sdxG (Sarory__000120; Sarory_:cds.g120.t1; 250 aa, -): short-chain dehydrogenase/reductase SdxG
- orf3 (Sarory__000121; Sarory_:cds.g121.t1; 515 aa, +): major facilitator superfamily transporter Orf3
- sdxF (Sarory__000122; Sarory_:cds.g122.t1; 515 aa, +): cytochrome P450 monooxygenase SdxF
- orf5 (Sarory__000123; Sarory_:cds.g123.t1; 725 aa, +): transcription factor Orf5
- orf6 (Sarory__000124; Sarory_:cds.g124.t1; 132 aa, -): cytochrome b5-like protein Orf6
- sdxB (Sarory__000125; Sarory_:cds.g125.t1; 528 aa, -): cytochrome P450 monooxygenase SdxB
- sdxA (Sarory__000126; Sarory_:cds.g126.t1; 533 aa, +): cytochrome P450 monooxygenase SdxA

References: PMID 35297629, doi:10.1021/jacs.2c02288